One subsystem of Ankrah2021 - Genome scale metabolic model of Drosophila gut microbe Lactobacillus brevis (BioModels MODEL2002040005), a genome-scale metabolic model of Levilactobacillus brevis: 2 reactions and 2 genes.

- 1-Pyrroline-5-carboxylate + 2 H2O + NAD+ => L-Glutamate + H+ + NADH in the cytoplasm. 1-pyrroline-5-carboxylate dehydrogenase (EC 1.2.1.88), encoded by non-geneassociatedreaction.
- 4-Hydroxy-2-oxoglutarate => Glyoxylate + Pyruvate in the cytoplasm. 2-dehydro-3-deoxy-phosphogluconate aldolase (EC 4.1.3.16), encoded by LbDm2_1000.

Genes: non-geneassociatedreaction, LbDm2_1000

Subsystem: Proline metabolism